Organism: Homo sapiens
Source: DisGeNet, disease

Members (4):
1. KDM6A, KMT2D, RAP1A, RAP1B

Category: Kabuki make-up syndrome